Curated chemical-gene interactions, Comparative Toxicogenomics Database
Organism: Homo sapiens

The compound results in decreased expression of protein:
- ABCB1 (PMID 15378274)

Interactions in context:
- [Daunorubicin co-treated with the compound co-treated with Magnetite Nanoparticles] results in decreased expression of ABCB1 mRNA (PMID 22114476)
- [Daunorubicin co-treated with the compound] results in decreased expression of ABCB1 mRNA (PMID 22114476)
- [the compound co-treated with Daunorubicin] results in increased expression of BAX mRNA (PMID 19421372)
- [the compound co-treated with Daunorubicin] results in increased expression of BAX protein (PMID 19421372)
- the compound promotes the reaction [[ferric oxide co-treated with ferrous oxide co-treated with Daunorubicin] results in increased expression of BAX protein] (PMID 19421372)
- the compound promotes the reaction [[Magnetite Nanoparticles co-treated with Daunorubicin] results in increased expression of BAX mRNA] (PMID 19421372)
- [Daunorubicin co-treated with the compound co-treated with Magnetite Nanoparticles] results in increased expression of BAX mRNA (PMID 21720514)
- [Daunorubicin co-treated with the compound co-treated with Magnetite Nanoparticles] results in increased expression of BAX protein (PMID 21720514)
- [Daunorubicin co-treated with the compound] results in increased expression of BAX mRNA (PMID 21720514)
- [Daunorubicin co-treated with the compound] results in increased expression of BAX protein (PMID 21720514)
- [Magnetite Nanoparticles co-treated with Daunorubicin] promotes the reaction [the compound results in increased expression of BAX protein] (PMID 19421372)
- Magnetite Nanoparticles promotes the reaction [[the compound co-treated with Daunorubicin] results in increased expression of BAX mRNA] (PMID 19421372)
- [the compound co-treated with Daunorubicin] results in decreased expression of BCL2 protein (PMID 19421372)
- the compound promotes the reaction [Daunorubicin results in decreased expression of BCL2 mRNA] (PMID 19421372)
- the compound promotes the reaction [[Magnetite Nanoparticles co-treated with Daunorubicin] results in decreased expression of BCL2 protein] (PMID 19421372)
- the compound promotes the reaction [Magnetite Nanoparticles promotes the reaction [Daunorubicin results in decreased expression of BCL2 mRNA]] (PMID 19421372)
- [Daunorubicin co-treated with the compound co-treated with Magnetite Nanoparticles] results in decreased expression of BCL2 mRNA (PMID 21720514)
- [Daunorubicin co-treated with the compound co-treated with Magnetite Nanoparticles] results in decreased expression of BCL2 protein (PMID 21720514)
- [Daunorubicin co-treated with the compound] results in decreased expression of BCL2 mRNA (PMID 21720514)
- [Daunorubicin co-treated with the compound] results in decreased expression of BCL2 protein (PMID 21720514)
- [Magnetite Nanoparticles co-treated with Daunorubicin] promotes the reaction [the compound results in decreased expression of BCL2 protein] (PMID 19421372)
- Magnetite Nanoparticles promotes the reaction [the compound promotes the reaction [Daunorubicin results in decreased expression of BCL2 mRNA]] (PMID 19421372)
- [the compound co-treated with Daunorubicin] results in decreased expression of BIRC5 mRNA (PMID 21362215)
- [the compound co-treated with Daunorubicin] results in decreased expression of BIRC5 protein (PMID 21362215)
- [Daunorubicin co-treated with the compound co-treated with Magnetite Nanoparticles] results in decreased expression of BIRC5 mRNA (PMID 21720514)
- [Daunorubicin co-treated with the compound co-treated with Magnetite Nanoparticles] results in decreased expression of BIRC5 protein (PMID 21720514)
- [Daunorubicin co-treated with the compound] results in decreased expression of BIRC5 mRNA (PMID 21720514)
- [Daunorubicin co-treated with the compound] results in decreased expression of BIRC5 protein (PMID 21720514)
- [the compound co-treated with Daunorubicin] results in increased expression of CASP3 mRNA (PMID 19421372)
- [the compound co-treated with Daunorubicin] results in increased expression of CASP3 protein (PMID 19421372)
- the compound promotes the reaction [[ferric oxide co-treated with ferrous oxide co-treated with Daunorubicin] results in increased expression of CASP3 protein] (PMID 19421372)
- the compound promotes the reaction [[Magnetite Nanoparticles co-treated with Daunorubicin] results in increased expression of CASP3 mRNA] (PMID 19421372)
- [Daunorubicin co-treated with the compound co-treated with Magnetite Nanoparticles] results in increased expression of CASP3 mRNA (PMID 21720514)
- [Daunorubicin co-treated with the compound co-treated with Magnetite Nanoparticles] results in increased expression of CASP3 protein (PMID 21720514)
- [Daunorubicin co-treated with the compound] results in increased expression of CASP3 mRNA (PMID 21720514)
- [Daunorubicin co-treated with the compound] results in increased expression of CASP3 protein (PMID 21720514)
- [Magnetite Nanoparticles co-treated with Daunorubicin] promotes the reaction [the compound results in increased expression of CASP3 protein] (PMID 19421372)
- Magnetite Nanoparticles promotes the reaction [[the compound co-treated with Daunorubicin] results in increased expression of CASP3 mRNA] (PMID 19421372)

Compound: bromotetrandrine (MeSH C514835)
